# interleukin-1 receptor-associated kinase 2
KEGG ortholog K04731
Symbol: IRAK2
EC: 2.7.11.1

Pathways
- Neurotrophin signaling pathway (map04722)
- Tuberculosis (map05152)

Diseases
- Immune dysregulation with autoimmunity, autoinflammation, and immunodeficiency (H03143)

Functional classification
- KEGG Orthology (KO) > Brite Hierarchies > Protein families: metabolism > Protein kinases
- Enzymes > 2. Transferases > 2.7  Transferring phosphorus-containing groups > 2.7.11  Protein-serine/threonine kinases > 2.7.11.1  non-specific serine/threonine protein kinase
- Protein kinases > Serine/threonine kinases: TKL group > IRAK family

Genes in model organisms
- Homo sapiens (human): IRAK2
- Mus musculus (house mouse): Irak2
- Rattus norvegicus (rat): Irak2

References
- Janssens S and Beyaert R. Functional diversity and regulation of different interleukin-1 receptor-associated kinase (IRAK) family members. Mol Cell 11:293-302 (2003) doi:10.1016/S1097-2765(03)00053-4
- Muzio M et al. IRAK (Pelle) family member IRAK-2 and MyD88 as proximal mediators of IL-1 signaling. Science 278:1612-5 (1997) PMID:9374458
